Organisms with evidence: Homo sapiens, Pavlova sp. CCMP459, Diacronema viridis, Marchantia polymorpha, Rebecca salina, Thraustochytrium sp. ATCC21685, Isochrysis galbana, Diacronema lutheri
Source: MetaCyc

Reactions in order:
1. a [glycerolipid]-(5Z,8Z,11Z,14Z,17Z)-icosapentaenoate + coenzyme A <=> (5Z,8Z,11Z,14Z,17Z)-icosapentaenoyl-CoA + a glycerolipid (EC 2.3.1.23)
   no enzyme is linked to this step in the database
2. malonyl-CoA + (5Z,8Z,11Z,14Z,17Z)-icosapentaenoyl-CoA + H+ => (5Z,8Z,11Z,14Z,17Z)-3-oxodocosapentaenoyl-CoA + coenzyme A + CO2 (EC 2.3.1.-)
   enzyme: 3-oxo-icosapentaenoyl-CoA synthase [Homo sapiens], encoded by ELOVL5 (PRO0530); located in membrane
   enzyme: 3-oxo-docosapentaenoyl-CoA synthase [Pavlova sp. CCMP459], encoded by ELO (Q5QEX8)
   enzyme: 3-oxo-docosapentaenoyl-CoA synthase [Pavlova viridis], encoded by ELKJ (B2BE69)
   enzyme: 3-oxo-icosatrienoyl-CoA synthase [Marchantia polymorpha], encoded by ELO2 (Q2PEN5)
   enzyme: 3-oxo-docosapentaenoyl-CoA synthase [Homo sapiens], encoded by ELOVL2 (Q9NXB9); located in endoplasmic reticulum membrane, endoplasmic reticulum
3. (5Z,8Z,11Z,14Z,17Z)-3-oxodocosapentaenoyl-CoA + NAD(P)H + H+ => (3R,5Z,8Z,11Z,14Z,17Z)-3-hydroxydocosapentaenoyl-CoA + NAD(P)+ (EC 1.1.1.330)
   enzyme: 3-oxodocosapentaenoyl-CoA reductase [Homo sapiens], encoded by HSD17B12 (Q53GQ0); located in endoplasmic reticulum membrane, endoplasmic reticulum
4. (3R,5Z,8Z,11Z,14Z,17Z)-3-hydroxydocosapentaenoyl-CoA => (2E,7Z,10Z,13Z,16Z,19Z)-docosahexaenoyl-CoA + H2O (EC 4.2.1.134)
   no enzyme is linked to this step in the database
5. (2E,7Z,10Z,13Z,16Z,19Z)-docosahexaenoyl-CoA + a reduced unknown electron carrier => (7Z,10Z,13Z,16Z,19Z)-docosapentaenoyl-CoA + an oxidized unknown electron carrier (EC 1.3.1.93)
   no enzyme is linked to this step in the database
6. (7Z,10Z,13Z,16Z,19Z)-docosapentaenoyl-CoA + a glycerolipid <=> a [glycerolipid](7Z,10Z,13Z,16Z,19Z)-docosapentaenoate + coenzyme A (EC 2.3.1.-)
   no enzyme is linked to this step in the database
7. a [glycerolipid](7Z,10Z,13Z,16Z,19Z)-docosapentaenoate + oxygen + 2 ferrocytochrome b5 + 2 H+ => a [glycerolipid]-(4Z,7Z,10Z,13Z,16Z,19Z)-docosahexaenoate + 2 ferricytochrome b5 + 2 H2O (EC 1.14.19.31)
   enzyme: docosapentaenoyl-lipid 4-desaturase [Rebecca salina], encoded by D4Des (A0PJ29)
   enzyme: docosapentaenoyl-lipid 4-desaturase [Thraustochytrium sp. ATCC21685], encoded by Fad4 (Q8S3C0)
   enzyme: docosapentaenoyl-lipid 4-desaturase [Isochrysis galbana], encoded by IgD4 (Q5QEX7)
   enzyme: docosapentaenoyl-lipid 4-desaturase [Pavlova lutheri], encoded by des1 (Q6VPV2)

Genes (10): ELOVL5, ELO, ELKJ, ELO2, ELOVL2, HSD17B12, D4Des, Fad4, IgD4, des1

The pathway described above is: docosahexaenoate biosynthesis I (lower eukaryotes)

Identifier: PWY-7053
Pathway class: Docosahexaenoate Biosynthesis
Expected taxonomic range: Eukaryota; Chlorophyta; Bryophyta
Key reactions: docosapentaenoyl-lipid 4-desaturase
